Possible Homo sapiens genes, matched automatically to the figure's text: CRK, FOS, JUN

Caption: Model of anchorage-dependent cell growth. Shc-linked integrins and growth factors receptors cooperate to activate the Ras-ERK cascade and promote the transcription of c-Fos. All β1 and αv integrins stimulate the FAK–JNK pathway in the absence of a significant input from growth factor receptors and induce transcription of c-Jun, as well as activation of newly formed Fos/ Jun dimers.
Paper: Integrin-mediated Activation of Focal Adhesion Kinase Is Required for Signaling to Jun NH2-terminal Kinase and Progression through the G1 Phase of the Cell Cycle . Maja Oktay, et al. J Cell Biol. 1999 Jun 28;145(7):1461-1470. PMC2133163, Figure 6
Pathway figure: Anchorage-dependent cell growth
